PNPT1 (Homo sapiens): relations recorded in Comparative Toxicogenomics Database
Gene-to-gene relations here were derived automatically, often by joining two papers through a shared chemical. They need not mean that one gene acts on the other.

PNPT1 has its expression controlled by FGF2 [PMID 37664457].
PNPT1 is affected by (-)-epigallocatechin 3-gallate [PMID 22079256]; 17beta-estradiol [PMID 21185374, 31614463]; 2,3,7,8-tetrachlorodibenzodioxine [PMID 20106945, 21215274, 21632981]; 4,4'-sulfonyldiphenol [PMID 34186270]; Resveratrol [PMID 23557933]; S-(1,2-dichlorovinyl)-L-cysteine [PMID 35811015]; acrylamide [PMID 32763439]; aflatoxin B1 [PMID 27153756]; all-trans-retinoic acid [PMID 33167477]; benzo[a]pyrene [PMID 20064835]; benzo[a]pyrene diol epoxide I [PMID 19150397]; bisphenol A [PMID 33670352]; bisphenol F [PMID 34186270]; butanal [PMID 26079696]; chloropicrin [PMID 26352163]; crocidolite asbestos [PMID 29523930]; cyclosporin A [PMID 20106945, 25562108]; dicrotophos [PMID 28302478]; ethyl methanesulfonate [PMID 23649840]; genistein [PMID 22228119]; hydrogen peroxide [PMID 20044591, 21179406]; ivermectin [PMID 32959892]; lipopolysaccharide [PMID 30501627, 35811015]; menadione [PMID 20044591]; methyl methanesulfonate [PMID 23649840].
PNPT1 is affected by nickel atom [PMID 25583101]; paracetamol [PMID 21420995, 25704631, 26690555]; perfluorooctanoic acid [PMID 26879310]; potassium chromate [PMID 22079256]; ribonucleotide; silicon dioxide [PMID 25895662]; trichostatin A [PMID 24935251]; urethane [PMID 28818685]; valproic acid [PMID 29154799].